beta-D-Glucose 1-phosphate
KEGG compound C00663

## Properties
- Formula: C6H13O9P
- Exact mass: 260.0297
- Mol weight: 260.14

## Reactions
- Maltose + Orthophosphate <=> D-Glucose + beta-D-Glucose 1-phosphate (R01555, EC 2.4.1.8)
- alpha,alpha-Trehalose + Orthophosphate <=> D-Glucose + beta-D-Glucose 1-phosphate (R02727, EC 2.4.1.64)
- beta-D-Glucose 1-phosphate <=> beta-D-Glucose 6-phosphate (R02728, EC 5.4.2.6)
- alpha,alpha'-Trehalose 6-phosphate + Orthophosphate <=> D-Glucose 6-phosphate + beta-D-Glucose 1-phosphate (R05767, EC 2.4.1.216)
- Maltose + Orthophosphate <=> D-Glucose + beta-D-Glucose 1-phosphate (R06040, EC 2.4.1.8)
- Trehalose 6-phosphate + Orthophosphate <=> D-Glucose 6-phosphate + beta-D-Glucose 1-phosphate (R06044, EC 2.4.1.216)
- Trehalose + Orthophosphate <=> D-Glucose + beta-D-Glucose 1-phosphate (R06053, EC 2.4.1.64)
- 2-alpha-D-Glucosyl-D-glucose + Orthophosphate <=> D-Glucose + beta-D-Glucose 1-phosphate (R07264, EC 2.4.1.230)
- Nigerose + Orthophosphate <=> D-Glucose + beta-D-Glucose 1-phosphate (R09941, EC 2.4.1.279)
- 3-O-alpha-D-Glucopyranosyl-L-rhamnopyranose + Orthophosphate <=> L-Rhamnose + beta-D-Glucose 1-phosphate (R10098, EC 2.4.1.282)
- 2-O-(alpha-D-Glucopyranosyl)glycerol + Orthophosphate <=> beta-D-Glucose 1-phosphate + Glycerol (R11127, EC 2.4.1.332)
- 1,3-alpha-D-Glucan(n) + (n-2) Orthophosphate <=> Nigerose + (n-2) beta-D-Glucose 1-phosphate (R11140, EC 2.4.1.334)
- beta-D-Glucose 1-phosphate <=> D-Glucose 6-phosphate (R11310, EC 5.4.2.6)

## Pathways
- Starch and sucrose metabolism (map00500)

## Cross-references
- PubChem: 3932
- ChEBI: 16218
- KNApSAcK: C00019553
- PDB-CCD: XGP[PDBj]
- J-GLOBAL: J351.176F
